Regulon: NrdR regulon
Species: Alteromonadales bacterium TW-7
Database: RegPrecise 3
Biological process: Deoxyribonucleotide biosynthesis
Effector: Deoxyribonucleotides
Regulator family: NrdR
Regulator locus tag: ATW7_11035
Regulog: NrdR - Alteromonadales
Regulator type: Transcription factor
Regulation mode: repressor
Size: 3 genes in 1 operons
Method: comparative genomics reconstruction; positions are relative to the first gene's start codon

Regulated operons:
- nrdA-nrdB-yfaE. Sites: CCACACTATCTTGTGA at -172 (score 5.5); ACACCAGATATTGTGG at -141 (score 5.3). Genes: nrdA (ATW7_07067): Ribonucleotide reductase of class Ia (aerobic), alpha subunit (EC 1.17.4.1); nrdB (ATW7_07072): Ribonucleotide reductase of class Ia (aerobic), beta subunit (EC 1.17.4.1); yfaE (ATW7_07077): Ferredoxin.
